Dodecanal (cpd01535) in ModelSEED biochemistry

formula C12H24O, charge 0, mass 184.0; SMILES CCCCCCCCCCCC=O; InChIKey HFJRKMMYBMWEAD-UHFFFAOYSA-N

Synonyms: Dodecyl aldehyde; Dodecylaldehyde; Lauraldehyde; Laurylaldehyde; dodecanaldehyde; dodecyl aldehyde; lauraldehyde; lauric aldehyde

KEGG C02278; MetaCyc CPD-7880; ChEBI 27836; BiGG ddcal

Formed in:
- O2 + 1-Dodecanol => H2O2 + Dodecanal (rxn19100)
- NADP + 1-Dodecanol <=> NADPH + H+ + Dodecanal (rxn36099, EC 1.1.1.71)
- NAD + 1-Dodecanol <=> NADH + H+ + Dodecanal (rxn36100, EC 1.1.1.71)
- NADPH + H+ + (2E)-dodecenal => NADP + Dodecanal (rxn53013)
- O2 + 2-Oxoglutarate + dodecyl sulfate => CO2 + Succinate + Sulfate + H+ + Dodecanal (rxn55937)
Consumed in:
- H2O + NAD + Dodecanal => NADH + 2 H+ + ddca (rxn09958, EC 1.2.1.5)
- H2O + NADP + Dodecanal => NADPH + 2 H+ + ddca (rxn36541, EC 1.2.1.5)
- H2O + O2 + Dodecanal => H2O2 + H+ + ddca (rxn54590)